Curated chemical-gene interactions, Comparative Toxicogenomics Database
Organism: Mus musculus

The compound results in decreased degradation of protein:
- Nfkbia, Nfkbib (PMID 22036724)

The compound results in decreased expression of protein:
- Tnf (PMID 22036724)

Interactions in context:
- the compound inhibits the reaction [lipopolysaccharide, Escherichia coli O111 B4 results in increased expression of CXCL10 mRNA] (PMID 22036724)
- the compound inhibits the reaction [lipopolysaccharide, Escherichia coli O111 B4 results in increased expression of CXCL10 protein] (PMID 22036724)
- the compound inhibits the reaction [lipopolysaccharide, Escherichia coli O111 B4 results in increased expression of IL6 mRNA] (PMID 22036724)
- the compound inhibits the reaction [lipopolysaccharide, Escherichia coli O111 B4 results in increased expression of IL6 protein] (PMID 22036724)
- the compound inhibits the reaction [lipopolysaccharide, Escherichia coli O111 B4 results in increased phosphorylation of MAP3K7 protein] (PMID 22036724)
- the compound inhibits the reaction [lipopolysaccharide, Escherichia coli O111 B4 results in increased phosphorylation of NFKBIA protein] (PMID 22036724)
- the compound inhibits the reaction [lipopolysaccharide, Escherichia coli O111 B4 results in increased phosphorylation of NFKBIB protein] (PMID 22036724)
- the compound inhibits the reaction [lipopolysaccharide, Escherichia coli O111 B4 results in increased expression of NOS2 mRNA] (PMID 22036724)
- the compound inhibits the reaction [lipopolysaccharide, Escherichia coli O111 B4 results in increased expression of NOS2 protein] (PMID 22036724)
- the compound inhibits the reaction [lipopolysaccharide, Escherichia coli O111 B4 results in increased expression of PTGS2 mRNA] (PMID 22036724)
- the compound inhibits the reaction [lipopolysaccharide, Escherichia coli O111 B4 results in increased expression of PTGS2 protein] (PMID 22036724)
- the compound inhibits the reaction [lipopolysaccharide, Escherichia coli O111 B4 affects the localization of RELA protein] (PMID 22036724)
- the compound inhibits the reaction [lipopolysaccharide, Escherichia coli O111 B4 results in increased expression of TNF mRNA] (PMID 22036724)
- the compound inhibits the reaction [lipopolysaccharide, Escherichia coli O111 B4 results in increased expression of TNF protein] (PMID 22036724)

Compound: labdanolic acid methyl ester (MeSH C570295)
